Relations of Homo sapiens KRT75 in Comparative Toxicogenomics Database, through Pathway Commons
Pathway Commons computed the links between genes from records about chemicals. Many just mean that two genes share a chemical or a treatment in the cited papers.

KRT75 has its state changed by AQP7 [PMID 11972053, 32406909]; AQP9 [PMID 11972053, 19341753, 32406909]; AS3MT [PMID 28537708, 32406909]; CTSL [PMID 23968587, 32406909]; GSTO1 [PMID 16930657, 32406909]; PNP [PMID 12928150, 19248796, 32406909]; SLCO1B1 [PMID 16479312, 32406909].
KRT75 is affected by 1-chloro-2,4-dinitrobenzene; 17beta-estradiol [PMID 14699072]; 2,3,7,8-tetrachlorodibenzodioxine [PMID 23152189, 32109520]; 3-methylcholanthrene [PMID 20348232]; 9-cis-retinoic acid [PMID 15982314]; Arsenic [PMID 25304211]; Copper [PMID 20971185, 24690739]; N(alpha)-methyl-L-tryptophan [PMID 31054353]; Resveratrol [PMID 23557933]; all-trans-4-oxoretinoic acid [PMID 15982314]; all-trans-retinoic acid [PMID 15982314]; arsenite(3-) [PMID 32406909]; benzo[a]pyrene [PMID 27901495]; bis(2-chloroethyl) sulfide [PMID 25102026]; copper(II) sulfate [PMID 20599845]; dimethylarsinous acid [PMID 23876855]; disulfiram [PMID 24690739]; iron dichloride [PMID 35984750]; isotretinoin [PMID 15982314]; silicon dioxide [PMID 25351596].
KRT75 is in a complex with AHR; G3BP1.